Galactose metabolism in Shigella flexneri

Class: Carbohydrate metabolism

Member: Galactokinase, gene galK (SF0547), UniProt Q83M01, EC 2.7.1.6
  alpha-D-galactose + ATP = alpha-D-galactose 1-phosphate + ADP + H(+) [RHEA:13553]
  Location: Cytoplasm
  Function: Catalyzes the transfer of the gamma-phosphate of ATP to D-galactose to form alpha-D-galactose-1-phosphate (Gal-1-P).
  Evidence for the pathway: by sequence model
